Reaction catalysed:
- apulose 4-phosphate + D-glyceraldehyde 3-phosphate = D-xylulose 5-phosphate + dihydroxyacetone phosphate
Rhea reactions: apulose 4-phosphate + D-glyceraldehyde 3-phosphate = D-xylulose 5-phosphate + dihydroxyacetone phosphate (RHEA:57024)
Cofactors recorded on its proteins: thiamine diphosphate (4)
Pathways recorded on its proteins:
- Carbohydrate metabolism (4)

Swiss-Prot proteins (4 in 2 organisms):
- Actinobacillus succinogenes (strain ATCC 55618 / DSM 22257 / CCUG 43843 / 130Z): aptA (A6VKQ4), aptB (A6VKQ3)
- Phocaeicola vulgatus (strain ATCC 8482 / DSM 1447 / JCM 5826 / CCUG 4940 / NBRC 14291 / NCTC 11154) (Bacteroides vulgatus): aptA (A6KXB4), aptB (A6KXB3)

This is EC 2.2.1.13, apulose-4-phosphate transketolase.
Class: Transferases (EC 2.-.-.-) > Transferring aldehyde or ketonic groups (EC 2.2.-.-) > Transketolases and transaldolases (EC 2.2.1.-)
Comments:
- The enzyme, characterized from several bacterial species, is involved in a catabolic pathway for D-apiose.
